# WDR5
Type: protein
Organism: Homo sapiens
Identifier: P61964
Protein name: WD repeat-containing protein 5

Targets:
1. WDR5 is a component of HMT (complex). PMID 17500065
2. WDR5 is a component of NSL histone acetyltransferase (complex). PMID 20018852
3. WDR5 is a component of Set1-Ash2 HMT complex (complex). PMID 12670868